Pathway figure: Role and targeting of Aurora kinases in head and neck cancer
Paper: The role and targeting of Aurora kinases in head and neck cancer. Ranee Mehra, et al. Lancet Oncol. ;14(10):e425-e435. PMC4139969, F3
Candidate Homo sapiens genes, from OCR of the figure and alias matching: CLASP1, ZW10, TBL3, NUP107, FOXM1, CENPE, PMF1, ANKZF1, TDRD7, CUL3, NFKBIA, BORA, KLHL13, MBD3, KLHL9, RASA1, NCAPH, TPX2, PPP2R5D, AURKA, AURKB, NCAPD2, NUCLEOLIN, TP53, NSUN2, AJUBA, SMC2, BRCA1, PPP1CA, NIN, SMC4, AKT1, MYLK, PAK1

Caption: A network was generated around the Aurora-A (AURKA) and Aurora-B (AURKB) proteins was generated by the cBio portal [] using data from Pathway Commons regarding protein-protein (HPRD), enzymatic (Reactome ) and pathway (NCI-Nature Pathway Interaction Database) interactions. Of all neighbors of the seed genes (AURKA & AURKB), the 50 most frequently altered in the SCCHN subset of TCGA data are shown. All proteins are identified by official gene symbol. Node coloring (white to red: low to high) reflects the combined frequency of all alterations for a given gene. Blue and green arrows represent enzyme-substrate interactions. The group of proteins circled by a dashed line represents a large group of coordinately regulated proteins found in a mitotic complex with Aurora-B at the centromere/kinetochore. Detailed information (i.e., copy number alterations, expression change, frequency of mutations) can be viewed for each gene in a network generated for AURKA and AURKB on http://www.cbioportal.org/.
